Possible Homo sapiens genes, matched automatically to the figure's text: SOX6, PTEN, WNK2, CTNNB1

Caption: Proposed model for PD-L1 induction in CC. Loss of miR-140/142/340/383 contributes to PD-L1 upregulation in CC. Once miR-18a expression is triggered by OCT4 overexpression, miR-18a enhances PD-L1 levels by targeting PTEN, WNK2 (ERK1/2 pathway inhibitor), and SOX6 (Wnt/β-catenin pathway inhibitor and p53 pathway activator) to activate the PI3K/AKT, MEK/ERK, and Wnt/β-catenin pathways and inhibit the p53 pathway, therefore promoting tumor growth and invasion
Paper: Control of PD-L1 expression by miR-140/142/340/383 and oncogenic activation of the OCT4–miR-18a pathway in cervical cancer. Peixin Dong, et al. Oncogene. 2018;37(39):5257-5268. PMC6160397, F5
Pathway figure: Proposed model for PD-L1 induction in CC
